Participants:
- (3E,8Z,11Z)-tetradecatrienoyl-CoA [(3E,8Z,11Z)-tetradecatrienoyl-CoA(4−)]: CHEBI:233799; formula C35H52N7O17P3S, charge -4; SMILES CC/C=C\C/C=C\CCC/C=C/CC(=O)SCCNC(=O)CCNC(=O)[C@H](O)C(C)(C)COP(=O)([O-])OP(=O)([O-])OC[C@H]1O[C@@H](n2cnc3c(N)ncnc32)[C@H](O)[C@@H]1OP(=O)([O-])[O-]
- (2E,8Z,11Z)-tetradecatrienoyl-CoA [(2E,8Z,11Z)-tetradecatrienoyl-CoA(4−)]: CHEBI:233801; formula C35H52N7O17P3S, charge -4; SMILES CC/C=C\C/C=C\CCCC/C=C/C(=O)SCCNC(=O)CCNC(=O)[C@H](O)C(C)(C)COP(=O)([O-])OP(=O)([O-])OC[C@H]1O[C@@H](n2cnc3c(N)ncnc32)[C@H](O)[C@@H]1OP(=O)([O-])[O-]
Reaction SMILES (left to right): CC/C=C\C/C=C\CCC/C=C/CC(=O)SCCNC(=O)CCNC(=O)[C@H](O)C(C)(C)COP(=O)([O-])OP(=O)([O-])OC[C@H]1O[C@@H](N2C=NC3=C2N=CN=C3N)[C@H](O)[C@@H]1OP(=O)([O-])[O-]>>CC/C=C\C/C=C\CCCC/C=C/C(=O)SCCNC(=O)CCNC(=O)[C@H](O)C(C)(C)COP(=O)([O-])OP(=O)([O-])OC[C@H]1O[C@@H](N2C=NC3=C2N=CN=C3N)[C@H](O)[C@@H]1OP(=O)([O-])[O-]
Status: preliminary, chemically balanced.

Enzymes curated in Swiss-Prot (3 proteins, 3 organisms):
- Homo sapiens (Human): ECI1, Enoyl-CoA delta isomerase 1, mitochondrial (P42126; physiological direction left-to-right; curator inference; PMID:26474213, PMID:7818490)
- Mus musculus (Mouse): Eci1, Enoyl-CoA delta isomerase 1, mitochondrial (P42125; physiological direction left-to-right; by similarity)
- Rattus norvegicus (Rat): Eci1, Enoyl-CoA delta isomerase 1, mitochondrial (P23965; physiological direction left-to-right; curator inference; PMID:8218206)

Literature: PMID:10760462, PMID:26474213

These participants make up RHEA:84555: (3E,8Z,11Z)-tetradecatrienoyl-CoA = (2E,8Z,11Z)-tetradecatrienoyl-CoA
Gene Ontology function: GO:0004165 delta(3)-delta(2)-enoyl-CoA isomerase activity
Comment: Inferred from experimental evidence in parent RHEA:45228.
Specific form of: a (3E)-enoyl-CoA = a 4-saturated (2E)-enoyl-CoA (RHEA:45228)
